ditrans,polycis-polyprenyl diphosphate synthase [(2E,6E)-farnesyl diphosphate specific]
EC 2.5.1.87
Class: Transferases > Transferring alkyl or aryl groups, other than methyl groups > Transferring alkyl or aryl groups, other than methyl groups (only sub-subclass identified to date)
Systematic name: (2E,6E)-farnesyl-diphosphate:isopentenyl-diphosphate cistransferase (adding 10--55 isopentenyl units)
Also called: RER2; Rer2p; Rer2p Z-prenyltransferase; Srt1p; Srt2p Z-prenyltransferase; ACPT; dehydrodolichyl diphosphate synthase 1

[Reaction]
* (2E,6E)-farnesyl diphosphate + n isopentenyl diphosphate = n diphosphate + ditrans,polycis-polyprenyl diphosphate (n = 10--55)

[Reactions in KEGG]
* trans,trans-Farnesyl diphosphate + n Isopentenyl diphosphate <=> ditrans,polycis-Polyprenyl diphosphate + n Diphosphate (R05556)

[Substrates]
* (2E,6E)-farnesyl diphosphate; isopentenyl diphosphate

[Products]
* diphosphate; ditrans,polycis-polyprenyl diphosphate

[Pathways]
* Terpenoid backbone biosynthesis (map00900)
* Biosynthesis of secondary metabolites (map01110)

[Comment]
* The enzyme is involved in biosynthesis of dolichol (a long-chain polyprenol) with a saturated alpha-isoprene unit, which serves as a glycosyl carrier in protein glycosylation [1]. The yeast Saccharomyces cerevisiae has two different enzymes that catalyse this reaction. Rer2p synthesizes a well-defined family of polyprenols of 13--18 isoprene residues with dominating C(80) (16 isoprene residues) extending to C(120), while Srt1p synthesizes mainly polyprenol with 22 isoprene subunits. Largest Srt1p products reach C(290) [2]. The enzyme from Arabidopsis thaliana catalyses the formation of polyprenyl diphosphates with predominant carbon number C(120) [4].

[Orthologs]
* ditrans,polycis-polyprenyl diphosphate synthase (DHDDS, RER2, K11778): human DHDDS; budding yeast RER2, SRT1; Arabidopsis LEW1, cPT1, AT2G23400, CPT, cPT4, cPT5, cPT6, AT5G58784, cPT8, cPT9
* dehydrodolichyl diphosphate syntase complex subunit NUS1 (NUS1, K19177): human NUS1; budding yeast NUS1

[History]
* EC 2.5.1.87 created 2010

[References]
* Sato M et al. Yeast Saccharomyces cerevisiae has two cis-prenyltransferases with different properties and localizations. Implication for their distinct physiological roles  in dolichol synthesis. Genes Cells 6:495-506 (2001) PMID:11442630
* Poznanski J and Szkopinska A. Precise bacterial polyprenol length control fails in Saccharomyces cerevisiae. Biopolymers 86:155-64 (2007) PMID:17345630
* Sato M et al. The yeast RER2 gene, identified by endoplasmic reticulum protein localization mutations, encodes cis-prenyltransferase, a key enzyme in dolichol synthesis. Mol Cell Biol 19:471-83 (1999) PMID:9858571
* Oh SK et al. Molecular cloning, expression, and functional analysis of a cis-prenyltransferase from Arabidopsis thaliana. Implications in rubber biosynthesis. J Biol Chem 275:18482-8 (2000) PMID:10764783
* Cunillera N et al. Characterization of dehydrodolichyl diphosphate synthase of Arabidopsis thaliana, a key enzyme in dolichol biosynthesis. FEBS Lett 477:170-4 (2000) PMID:10908715
